Organism: Homo sapiens

Regulation collected from pathway and interaction resources:
- AR (Androgen receptor) regulates transcription of [this gene product] [HTRIdb; PMID 20610535]

Intercellular roles and location: intracellular

Target: RSPH6A
Identifier: Q9H0K4
Protein name: Radial spoke head protein 6 homolog A